cGAS-STING pathway and type-I IFN signaling
The Complexity of the cGAS-STING Pathway in CNS Pathologies. Amelia L. Fryer, et al. Front Neurosci. 2021;15:621501. PMC7900568, FIGURE 1

cGAS-STING pathway and type-I IFN signaling. Double-stranded DNA (dsDNA) released from damaged cells or following pathogen infection is taken up cells into the cytosol where it is detected by the enzyme cyclic GMP-AMP synthase (cGAS) which synthesises the cyclic di-nucleotide 2′3′-cGAMP from GTP and ATP. 2′3′-cGAMP is detected by stimulator of interferon genes (STING) residing on the endoplasmic reticulum, and once activated, STING oligomerises and translocates to the Golgi apparatus where it recruits kinases tank binding kinase 1 (TBK1) and IκB kinase (IKK). TBK1 recruits and phosphorylates interferon regulatory factor 3 (IRF3) and IKK recruits and phosphorylates nuclear factor kappa-light-chain-enhancer of activated B cells (NF-κB). IRF3 and NF-κB translocate to the nucleus and upregulate the production of type-I IFNs, which through their receptors interferon alpha and beta receptor subunits 1 and 2 (IFNAR1 and IFNAR2) activate Janus kinase 1 (JAK1) and tyrosine kinase 2 (TYK2). JAK1 and TYK2 activate signal transducer and activator of transcription 1 and 2 (STAT1 and STAT2), which phosphorylate IRF3, IRF7 and IRF9 to stimulate the transcription of interferon stimulated genes (ISG) in the nucleus. Image created with BioRender.com.

Automatic matches of the figure's words to Homo sapiens gene names (unchecked): IFNAR1, IFNAR2, TYK2, JAK1, STAT1, CGAS, TBK1, IRF3
